TCEAL1
Organism: Homo sapiens
Identifier: Q15170
Protein name: Transcription elongation factor A protein-like 1

Regulation collected from pathway and interaction resources:
- GSK3A (Glycogen synthase kinase-3 alpha) acts on TCEAL1 [PhosphoPoint, PhosphoSite; PMID 10051408, 7592688]
- GSK3B (Glycogen synthase kinase-3 beta) acts on TCEAL1 [PhosphoPoint, PhosphoSite; PMID 10051408, 7592688]
- Signalling regulators without a cited paper, each inhibits TCEAL1: ACTL6A [Wang]
- Signalling regulators without a cited paper, each activates TCEAL1: CDKN2A, TP53 [Wang]
- TP53 (Cellular tumor antigen p53) induces transcription of TCEAL1 [DoRothEA-A, FANTOM4, HTRI, HTRIdb, TRRUST, DoRothEA confidence A; PMID 16061257, 20421190]
- hsa-miR-106b targets the mRNA of TCEAL1 [miRTarBase; PMID 21283757, 22613985, 23028803]
- hsa-miR-17-5p targets the mRNA of TCEAL1 [miRTarBase; PMID 23059786, 23716467, 28280038]
- hsa-miR-224-5p targets the mRNA of TCEAL1 [miRTarBase; PMID 23399735, 26343737]
- hsa-miR-1180-3p targets the mRNA of TCEAL1 [miRTarBase; PMID 25447520]
- hsa-miR-1236-3p targets the mRNA of TCEAL1 [miRTarBase; PMID 25447520]
- hsa-miR-20;hsa-miR-20a targets the mRNA of TCEAL1 [miRTarBase; PMID 23059786]
- hsa-miR-22-3p targets the mRNA of TCEAL1 [miRTarBase; PMID 21565979]
- hsa-miR-221 targets the mRNA of TCEAL1 [miRTarBase; PMID 21226887]
- hsa-miR-222-3p targets the mRNA of TCEAL1 [miRTarBase; PMID 21226887]
- hsa-miR-25-3p targets the mRNA of TCEAL1 [miRTarBase; PMID 23028803]
- hsa-miR-345 targets the mRNA of TCEAL1 [miRTarBase; PMID 23577194]
- hsa-miR-370-3p targets the mRNA of TCEAL1 [miRTarBase; PMID 25447520]
- hsa-miR-663a targets the mRNA of TCEAL1 [miRTarBase; PMID 22249270]
- Binding partners, no direction known: USP11 [HINT, InnateDB, SPIKE; PMID 19615732, 26496610, 33961781, 17353931]

Intercellular roles and location: intracellular